Corin (MGI:MGI:1349451)
GO-CAM causal activity model. Organism: Mus musculus.

Annotated activities:
- Corin acts causally upstream of or within neuron differentiation [sequence orthology: PMID 17670789]
Other statements:
- Corin (located in cell surface) [direct assay: PMID 17670789]